One subsystem of iCstr1054FB23 (BioModels MODEL2304270001), a genome-scale metabolic model of Corynebacterium striatum: 1 reaction and 1 gene.

1. Isochorismate synthase, EC 5.4.4.2
   Chorismate ⇌ Isochorismate  (default)
   Genes: I6I11_01875

Subsystem: Biosynthesis of siderophore group nonribosomal peptides